Organism: Homo sapiens
Source: HPA subcellular, additional location

Members (3):
INPP5B, PDPK1, ZNRF1

Category: Primary cilium tip